superpathway of inositol phosphate compounds

Source: MetaCyc pathway diagram

Identifier: PWY-6371

Processes:
1. myo-inositol + a CDP-diacylglycerol => a 1-phosphatidyl-1D-myo-inositol + H+ + CMP
   catalysed by: AtPIS1; CDP-diacylglycerol--inositol 3-phosphatidyltransferase [endoplasmic reticulum membrane] (needs or is activated by Mn2+ [endoplasmic reticulum membrane], Mg2+ [endoplasmic reticulum membrane]) (inhibited by Zn2+ [endoplasmic reticulum membrane], diphosphate [endoplasmic reticulum membrane], phosphate [endoplasmic reticulum membrane], Ca2+ [endoplasmic reticulum membrane]); phosphatidylinositol synthase
2. ATP + a 1-phosphatidyl-1D-myo-inositol => a 1-phosphatidyl-1D-myo-inositol 4-phosphate + H+ + ADP
   catalysed by: phosphatidylinositol 4-kinase type-2 beta [endoplasmic reticulum membrane]; phosphatidylinositol 4-kinase type 2-alpha (inhibited by adenosine); phosphatidylinositol 4-kinase beta (inhibited by wortmanin); phosphatidylinositol 4 kinase alpha
3. ATP + a 1-phosphatidyl-1D-myo-inositol 4-phosphate => a 1-phosphatidyl-1D-myo-inositol 4,5-bisphosphate + ADP + H+
   catalysed by: phosphatidylinositol-4-phosphate 5-kinase, type 1 beta (needs or is activated by a 2,3,4-saturated 1,2-diacyl-sn-glycerol 3-phosphate); phosphatidylinositol-4-phosphate 5-kinase, type 1 gamma (needs or is activated by a 2,3,4-saturated 1,2-diacyl-sn-glycerol 3-phosphate); phosphatidylinositol-4-phosphate 5-kinase type 1 alpha (needs or is activated by spermine, a 1,2-diacyl-sn-glycerol 3-phosphate, heparin)
4. a 1-phosphatidyl-1D-myo-inositol 4,5-bisphosphate + H2O => a 1-phosphatidyl-1D-myo-inositol 5-phosphate + phosphate
   catalysed by: IpgD; type I phosphatidylinositol 4,5-bisphosphate 4-phosphatase [late endosome membrane]; type II phosphatidylinositol 4,5-bisphosphate 4-phosphatase [late endosome membrane]
5. H2O + 1-phosphatidyl-1D-myo-inositol 3,5-bisphosphate => a 1-phosphatidyl-1D-myo-inositol 3-phosphate + phosphate
   catalysed by: phosphatidylinositide phosphatase SAC1 [endoplasmic reticulum membrane]; phosphatidylinositol 5-phosphatase; YKL212W [endoplasmic reticulum membrane]; phosphatidylinositol 3,5-bisphosphate 5-phosphatase; Sac3
6. ATP + a 1-phosphatidyl-1D-myo-inositol => H+ + ADP + a 1-phosphatidyl-1D-myo-inositol 3-phosphate
   catalysed by: phosphoinositide-3-kinase, class 3 (phosphoinositide-3-kinase regulatory subunit p150, VPS34) (needs or is activated by Mn2+) (inhibited by wortmanin)
7. a 1-phosphatidyl-1D-myo-inositol 3-phosphate + ATP => ADP + H+ + 1-phosphatidyl-1D-myo-inositol 3,5-bisphosphate
   catalysed by: FYVE finger-containing phosphoinositide kinase; 1-phosphatidylinositol-3-phosphate 5-kinase
8. H2O + 1-phosphatidyl-1D-myo-inositol 3,5-bisphosphate => phosphate + a 1-phosphatidyl-1D-myo-inositol 5-phosphate
   catalysed by: myotubularin-related protein 3 (needs or is activated by a 1-phosphatidyl-1D-myo-inositol 5-phosphate); MTMR14
9. ATP + a 1-phosphatidyl-1D-myo-inositol 5-phosphate => ADP + a 1-phosphatidyl-1D-myo-inositol 4,5-bisphosphate + H+
   catalysed by: PIP4K [membrane] (inhibited by heparin [membrane])
10. H2O + a 1-phosphatidyl-1D-myo-inositol 4,5-bisphosphate => H+ + a 1,2-diacyl-sn-glycerol + Ins(1,4,5)P3
   catalysed by: AtPLC1; phospholipase Cδ1 (needs or is activated by Ca2+); phospholipase Cβ2 (needs or is activated by Ca2+); phospholipase Cγ2 (needs or is activated by Ca2+); phosphatidylinositol 4,5-bisphosphate lipase C [multifunctional] [plasma membrane] (needs or is activated by Mg2+ [plasma membrane], Ca2+ [plasma membrane]) (inhibited by Mn2+ [plasma membrane]); phospholipase C ε1; AtPLC2
11. H2O + D-myo-inositol (1,3,4,5)-tetrakisphosphate => phosphate + Ins(1,4,5)P3
   catalysed by: PTEN; multiple inositol polyphosphate phosphatase 1 [endoplasmic reticulum]
12. Ins(1,4,5)P3 + ATP => D-myo-inositol (1,3,4,5)-tetrakisphosphate + ADP + H+
   catalysed by: inositol-trisphosphate 3-kinase C (needs or is activated by Ca2+); IP3K (needs or is activated by Ca2+); inositol 1,3,4,6-tetrakisphosphate 5-kinase [nuclear lumen]; YDR173C
13. D-myo-inositol (1,3,4,5)-tetrakisphosphate + H2O => phosphate + D-myo-inositol (1,3,4)-trisphosphate
   catalysed by: 5PTASE; phosphatidylinositol-4,5-bisphosphate 5-phosphatase, A; SHIP2; 5PTASE (needs or is activated by Mg2+) (inhibited by 2,3-diphospho-D-glycerate); AT1G34120; SKIP; inositol polyphosphate 5-phosphatase OCRL1 [Golgi-associated vesicle]; synaptojanin 1; synaptojanin 2; HP51CN (inhibited by 2,3-diphospho-D-glycerate, p-hydroxymercuribenzoate)
14. ATP + D-myo-inositol (1,3,4)-trisphosphate => H+ + ADP + D-myo-inositol (1,3,4,6)-tetrakisphosphate
   catalysed by: inositol-polyphosphate kinase/phosphatase; myo-inositol-1,3,4-trisphosphate 5/6-kinase
15. D-myo-inositol (1,3,4,6)-tetrakisphosphate + ATP => D-myo-inositol 1,3,4,5,6-pentakisphosphate + ADP + H+
   catalysed by: inositol polyphosphate multiple-kinase 2α; inositol-1,3,4,6-tetrakis phosphate 5-kinase; inositol 1,3,4,6-tetrakisphosphate 5-kinase [nuclear lumen]; inositol polyphosphate multiple-kinase 2β
16. H2O + D-myo-inositol 1,3,4,5,6-pentakisphosphate => phosphate + D-myo-inositol (1,4,5,6)-tetrakisphosphate
   catalysed by: SopB; multiple inositol polyphosphate phosphatase 1 [endoplasmic reticulum]
17. ATP + D-myo-inositol (1,4,5,6)-tetrakisphosphate => ADP + H+ + D-myo-inositol 1,3,4,5,6-pentakisphosphate
   catalysed by: inositol polyphosphate multiple-kinase 2α; YDR173C; inositol 1,3,4,6-tetrakisphosphate 5-kinase [nuclear lumen]; inositol polyphosphate multiple-kinase 2β
18. D-myo-inositol 1,3,4,5,6-pentakisphosphate + ATP => Ins(1,2,3,4,5,6)P6 + H+ + ADP
   catalysed by: polyphosphate 2-kinase; Ins(1,4,5,6)P4 2-kinase / Ins(1,3,4,5,6)P5 2-kinase (inhibited by Ca2+, potassium chloride); YDR315C; inositol-1,3,4,5,6-pentakisphosphate 2-kinase
19. Ins(1,2,3,4,5,6)P6 + ATP + H+ => H+ + ADP + 1D-myoinositol 5-diphosphate 1,2,3,4,6-pentakisphosphate
   catalysed by: inositol hexakisphosphate kinase 2 [nuclear lumen]; inositol hexakisphosphate kinase 1; inositol hexakisphosphate kinase 3
20. 1D-myoinositol 5-diphosphate 1,2,3,4,6-pentakisphosphate + ATP => 3,5-bisdiphosphoinositol-1D-myo-inositol 2,3,4,6-tetrakisphosphate + ADP
   catalysed by: inositol hexakisphosphate/diphosphoinositol-pentakisphosphate kinase 2; inositol hexakisphosphate and diphosphoinositol-pentakisphosphate kinase 1
21. ATP + H+ + Ins(1,2,3,4,5,6)P6 => H+ + ADP + 1D-myo-inositol 1-diphosphate 2,3,4,5,6-pentakisphosphate
   catalysed by: inositol hexakisphosphate/diphosphoinositol-pentakisphosphate kinase 2; inositol hexakisphosphate and diphosphoinositol-pentakisphosphate kinase 1
22. 1D-myo-inositol 1-diphosphate 2,3,4,5,6-pentakisphosphate + ATP => ADP + 1D-myo-inositol 1,5-bis(diphosphate) 2,3,4,6-tetrakisphosphate
   catalysed by: inositol hexakisphosphate kinase 1; inositol hexakisphosphate kinase 2 [nuclear lumen]; inositol hexakisphosphate kinase 3
23. H+ + Ins(1,2,3,4,5,6)P6 + ATP => ADP + 1D-myo-inositol 3-diphosphate 1,2,4,5,6-pentakisphosphate
   catalysed by: inositol hexakisphosphate/diphosphoinositol-pentakisphosphate kinase 2; inositol hexakisphosphate and diphosphoinositol-pentakisphosphate kinase 1
24. ATP + 1D-myo-inositol 3-diphosphate 1,2,4,5,6-pentakisphosphate => 3,5-bisdiphosphoinositol-1D-myo-inositol 2,3,4,6-tetrakisphosphate + ADP + H+
   catalysed by: inositol hexakisphosphate kinase 3; inositol hexakisphosphate kinase 1; inositol hexakisphosphate kinase 2 [nuclear lumen]
25. 1D-myoinositol 5-diphosphate 1,2,3,4,6-pentakisphosphate + ATP => 1D-myo-inositol 1,5-bis(diphosphate) 2,3,4,6-tetrakisphosphate + ADP
   catalysed by: inositol hexakisphosphate/diphosphoinositol-pentakisphosphate kinase 2; inositol hexakisphosphate and diphosphoinositol-pentakisphosphate kinase 1
26. ATP + D-myo-inositol 1,3,4,5,6-pentakisphosphate => ADP + a diphospho-1D-myo-inositol tetrakisphosphate
   catalysed by: inositol 1,3,4,6-tetrakisphosphate 5-kinase [nuclear lumen]
27. H+ + ADP + D-myo-inositol 1,3,4,5,6-pentakisphosphate => D-myo-inositol (3,4,5,6)-tetrakisphosphate + ATP
   catalysed by: inositol-polyphosphate kinase/phosphatase; ZmIpk
28. D-myo-inositol 1,3,4,5,6-pentakisphosphate + H2O => phosphate + D-myo-inositol (3,4,5,6)-tetrakisphosphate
   catalysed by: inositol-polyphosphate kinase/phosphatase (needs or is activated by D-myo-inositol (1,3,4)-trisphosphate)
29. a 1-phosphatidyl-1D-myo-inositol 4,5-bisphosphate + ATP => 1-phosphatidyl-1D-myo-inositol 3,4,5-trisphosphate + ADP + H+
   catalysed by: phosphatidylinositol 3-kinase class IA p110β/p85γ (p55PIK, PI3K); phosphatidylinositol 3-kinase, class IB, p110γ/p101 (FOAP-2, PI3K); phosphatidylinositol 3-kinase, class IB, p110γ/p87 (PIK3R6, PI3K) (inhibited by wortmanin); phosphatidylinositol 3-kinase class IA p110α/p85α (phosphatidylinositol 3-kinase regulatory subunit p85α, PI3K) (inhibited by wortmanin); phosphatidylinositol 3-kinase class IA p110δ/p85β (PI3K, phosphatidylinositol 3-kinase regulatory subunit p85β)
30. a 1-phosphatidyl-1D-myo-inositol 4-phosphate + ATP => a 1-phosphatidyl-1D-myo-inositol 3,4-bisphosphate + H+ + ADP
   catalysed by: phosphatidylinositol 3-kinase C2 domain-containing gamma polypeptide; phosphoinositide-3-kinase, class 2, alpha polypeptide; phosphatidylinositol 3-kinase C2 domain-containing beta polypeptide (needs or is activated by Mg2+, Ca2+) (inhibited by wortmanin)
